# hsa-miR-450b-5p

Organism: Homo sapiens
Source: miRTarBase
Content: experimentally tested microRNA to target interactions; genes are those of the organism named

Repressed targets with strong evidence (2):
- ELF1 (E74 like ETS transcription factor 1): Luciferase reporter assay, Western blotting, RNA-seq, qRT-PCR; PMID 34201504
- SOX2 (SRY-box transcription factor 2): Luciferase reporter assay, qRT-PCR, Western blot; PMID 26845645

Weak evidence from CLASH, PMID 23622248 (1):
NME2

Weak evidence from HITS-CLIP, PMID 19536157 (10):
ADCYAP1 GOLGA6A GOLGA6B GOLGA8B GOLPH3 HNRNPA3 IMP4 ODAPH SLC7A14 SNED1

Weak evidence from HITS-CLIP, PMID 21572407 (1):
- MRPS10 (mitochondrial ribosomal protein S10)

Weak evidence from HITS-CLIP, PMID 23313552 (7):
DNAJC15, CNEP1R1, SPIN4, KMT2A, CERK, ETS1, CENPK

Weak evidence from HITS-CLIP, PMID 23824327 (72):
- AAGAB (alpha and gamma adaptin binding protein)
- ABCC12 (ATP binding cassette subfamily C member 12)
- ADAM19 (ADAM metallopeptidase domain 19)
- ARHGAP1 (Rho GTPase activating protein 1)
- AUTS8 (Autism, susceptibility to, 8)
- BID (BH3 interacting domain death agonist)
- BOD1 (biorientation of chromosomes in cell division 1)
- BPNT2 (3'(2'), 5'-bisphosphate nucleotidase 2)
- BRD4 (bromodomain containing 4)
- CBX4 (chromobox 4)
- CCDC39 (coiled-coil domain 39 molecular ruler complex subunit)
- CCN4 (cellular communication network factor 4)
- CLOCK (clock circadian regulator)
- COL9A2 (collagen type IX alpha 2 chain)
- CRIPT (CXXC repeat containing interactor of PDZ3 domain)
- CTNS (cystinosin, lysosomal cystine transporter)
- DNAJC21 (DnaJ heat shock protein family (Hsp40) member C21)
- DYM (dymeclin)
- EDN1 (endothelin 1)
- EEF1AKMT2 (EEF1A lysine methyltransferase 2)
- EI24 (EI24 autophagy associated transmembrane protein)
- EPHB1 (EPH receptor B1)
- EXPH5 (exophilin 5)
- FAM234B (family with sequence similarity 234 member B)
- FAM9C (family with sequence similarity 9 member C)
- FER (FER tyrosine kinase)
- FNIP2 (folliculin interacting protein 2)
- GABBR2 (gamma-aminobutyric acid type B receptor subunit 2)
- GPATCH8 (G-patch domain containing 8)
- HBS1L (HBS1 like translational GTPase)
- HMGB1 (high mobility group box 1)
- HSD17B12 (hydroxysteroid 17-beta dehydrogenase 12)
- IKZF2 (IKAROS family zinc finger 2)
- JCAD (junctional cadherin 5 associated)
- KANK4 (KN motif and ankyrin repeat domains 4)
- KCNIP3 (potassium voltage-gated channel interacting protein 3)
- KCNJ6 (potassium inwardly rectifying channel subfamily J member 6)
- KLF7 (KLF transcription factor 7)
- LRRC40 (leucine rich repeat containing 40)
- LZIC (leucine zipper and CTNNBIP1 domain containing)
- MLLT6 (MLLT6, PHD finger containing)
- MMAB (metabolism of cobalamin associated B)
- ONECUT3 (one cut homeobox 3)
- P2RY1 (purinergic receptor P2Y1)
- PEX26 (peroxisomal biogenesis factor 26)
- PLIN1 (perilipin 1)
- POTED (POTE ankyrin domain family member D)
- PRRC2B (proline rich coiled-coil 2B)
- PTCD2 (pentatricopeptide repeat domain 2)
- PTPRM (protein tyrosine phosphatase receptor type M)
- PYCARD (PYD and CARD domain containing)
- RAET1E (retinoic acid early transcript 1E)
- RBM47 (RNA binding motif protein 47)
- REL (REL proto-oncogene, NF-kB subunit)
- RWDD1 (RWD domain containing 1)
- RYBP (RING1 and YY1 binding protein)
- SBNO1 (strawberry notch homolog 1)
- SCARB1 (scavenger receptor class B member 1)
- SCML2 (Scm polycomb group protein like 2)
- SF3A1 (splicing factor 3a subunit 1)
- SLC25A45 (solute carrier family 25 member 45)
- SLC30A10 (solute carrier family 30 member 10)
- SLC43A2 (solute carrier family 43 member 2)
- ST8SIA3 (ST8 alpha-N-acetyl-neuraminide alpha-2,8-sialyltransferase 3)
- STARD3NL (STARD3 N-terminal like)
- TBXA2R (thromboxane A2 receptor)
- TMEM59 (transmembrane protein 59)
- UBTF (upstream binding transcription factor)
- UNC5D (unc-5 netrin receptor D)
- XIAP (X-linked inhibitor of apoptosis)
- ZBTB33 (zinc finger and BTB domain containing 33)
- ZNF25 (zinc finger protein 25)

Weak evidence from HITS-CLIP, PMID 27418678 (17):
- ACER3 (alkaline ceramidase 3)
- CDC42EP3 (CDC42 effector protein 3)
- EOGT (EGF domain specific O-linked N-acetylglucosamine transferase)
- FOXP2 (forkhead box P2)
- FST (follistatin)
- GLCCI1 (glucocorticoid induced 1)
- HEG1 (heart development protein with EGF like domains 1)
- KCTD16 (potassium channel tetramerization domain containing 16)
- LYSET (lysosomal enzyme trafficking factor)
- MIMS2 (mitochondrial inner membrane structural 2)
- PHIP (PHIP subunit of CUL4-Ring ligase complex)
- REEP1 (receptor accessory protein 1)
- RPS6KA5 (ribosomal protein S6 kinase A5)
- TIAM2 (TIAM Rac1 associated GEF 2)
- TMEM245 (transmembrane protein 245)
- VCAN (versican)
- WAC (WW domain containing adaptor with coiled-coil)

Weak evidence from HITS-CLIP, PMID 28735896 (2):
- CFAP20 (cilia and flagella associated protein 20)
- DR1 (down-regulator of transcription 1)

Weak evidence from PAR-CLIP, HITS-CLIP, PMID 21572407 (3):
- ACSL4 (acyl-CoA synthetase long chain family member 4)
- SPRY1 (sprouty RTK signaling antagonist 1)
- STRN3 (striatin 3)

Weak evidence from PAR-CLIP, PMID 20371350 (18):
LIMS1, AKR7A2, RPLP0, HSPA13, CREB3L2, MATCAP2, POGK, RRP7A, AKAP10, LIN28B, SKI, ZNF813, ARID1A, SERBP1, ACTB, BCL7A, BACH1, SESN3

Weak evidence from PAR-CLIP, PMID 21572407 (18):
RLIM, SLBP, COLEC10, GPC4, HIGD1A, NWD1, DUSP14, GDNF, ZNF460, DNAJC10, ZNF410, KIAA0408, PPP6R1, PITPNC1, OCRL, TENT5C, RAB10, HMGXB4

Weak evidence from PAR-CLIP, PMID 22012620 (19):
ACSS3, ANKRD50, BUB1, CNBP, COA5, GAS7, GLP2R, LINC00598, MAPK8, MRPL17, MYO10, RDH13, SALL3, SLC28A2, SMU1, TLNRD1, USP9Y, YIPF6, ZBTB5

Weak evidence from PAR-CLIP, PMID 22100165 (4):
CRYBG3, GM2A, ZNF525, ZNF701

Weak evidence from PAR-CLIP, PMID 22291592 (1):
ARHGEF3

Weak evidence from PAR-CLIP, PMID 23446348 (13):
- USP6NL (USP6 N-terminal like)
- ZNF703 (zinc finger protein 703)
- SATB1 (SATB homeobox 1)
- ZNF226 (zinc finger protein 226)
- VMA21 (vacuolar ATPase assembly factor VMA21)
- SSR1 (signal sequence receptor subunit 1)
- LDLR (low density lipoprotein receptor)
- GTF2H1 (general transcription factor IIH subunit 1)
- GUCD1 (guanylyl cyclase domain containing 1)
- CALM1 (calmodulin 1)
- LRRC55 (leucine rich repeat containing 55)
- ZNRF2 (zinc and ring finger 2)
- ZNF154 (zinc finger protein 154)

Weak evidence from PAR-CLIP, PMID 23592263 (8):
CALM2, ANKEF1, SEMA6A, PURB, PHLDA2, CHML, HAPSTR1, RPL30

Weak evidence from PAR-CLIP, PMID 24398324 (5):
CCNT2 FRK HNRNPF PARP15 UQCRFS1

Weak evidence from PAR-CLIP, PMID 26701625 (2):
- MIER1 (MIER1 transcriptional regulator)
- RBPJ (recombination signal binding protein for immunoglobulin kappa J region)

Weak evidence from PAR-CLIP, PMID 27292025 (1):
SPATA2
